Regulon: FadR regulon
Species: Bacillus halodurans C-125
Database: RegPrecise 3
Biological process: Fatty acid degradation
Effector: Palmitoyl-CoA; Oleoyl-CoA
Regulator family: TetR
Regulator locus tag: BH3102
Regulog: FadR - Bacillales
Regulator type: Transcription factor
Regulation mode: repressor
Size: 13 genes in 4 operons
Method: comparative genomics reconstruction; positions are relative to the first gene's start codon

Regulated operons:
- fadN-fadA-fadE. Site: ATGAATGAGTATTCATTCGT at -36 (score 6.5). Genes: fadN (BH3488): Enoyl-CoA hydratase (EC 4.2.1.17) / 3-hydroxyacyl-CoA dehydrogenase (EC 1.1.1.35); fadA (BH3487): 3-ketoacyl-CoA thiolase (EC 2.3.1.16); fadE (BH3486): Acyl-CoA dehydrogenase (EC 1.3.99.3).
- fadF-mmgA-mmgB-mmgC-acdA. Site: ATGAGTGAATACTCATTCAT at -123 (score 6.5). Genes: fadF (BH3802): Fe-S oxidoreductase; mmgA (BH3801): Acetyl-CoA acetyltransferase (EC 2.3.1.9); mmgB (BH3800): 3-hydroxybutyryl-CoA dehydrogenase (EC 1.1.1.157); mmgC (BH3799): Acyl-CoA dehydrogenase, short-chain specific (EC 1.3.99.2); acdA (BH3798): Acyl-CoA dehydrogenase (EC 1.3.99.-).
- fadR-fadB-etfB-etfA. Site: ATGAATGAATACTCATTCAT at -38 (score 6.9). Genes: fadR (BH3102): Transcriptional regulator of fatty acids degradation, TetR family; fadB (BH3101): Enoyl-CoA hydratase (EC 4.2.1.17); etfB (BH3100): Electron transfer flavoprotein, beta subunit; etfA (BH3099): Electron transfer flavoprotein, alpha subunit.
- BH2144. Site: TTGAATGAATATTCATTCAA at -38 (score 6.8). Genes: BH2144: 2,4-dienoyl-CoA reductase (NADPH).
